Curated chemical-gene interactions, Comparative Toxicogenomics Database
Organism: Rattus norvegicus

The compound results in decreased activity of protein:
- Ren (PMID 6110712)

Compound: Acebutolol (MeSH D000070)
